Major Ca2+-dependent pathways that could be affected by genes mutated in B-cell lymphomas (Table )
Calcium-dependent signalling in B-cell lymphomas. Fedor Berditchevski, et al. Oncogene. 2021;40(45):6321-6328. PMC8585665, F1

Activation of surface BCR complex (i.e., membrane immunoglobulin (mIg) associated with covalently linked CD79a-CD79b heterodimer) and other surface receptors (e.g., TLRs, CXCR4, and FAS) by their ligands results in PLC-dependent hydrolysis of phosphatidylinositol bisphosphate (PIP2) and generation of inositol triphosphate (IP3). PLCs are activated either by Syk and Btk tyrosine kinases which induced tyrosine phosphorylation of the protein (e.g., PLCγ2) or via binding to Gβγ subunits of trimeric GTP-binding proteins (PLCβ) that are coupled to cell surface receptors (CXCR4, FZD3, P2RY8, and S1PR2). IP3-bound receptors (IP3Rs) on the endoplasmic reticulum (ER) induce release Ca2+ from the ER leading to activation of various cytoplasmic enzymes (Fig. ). CD22 forms a tripartite complex with protein tyrosine phosphatase non-receptor type-6 (Shp-1) and plasma membrane Ca2+‐ATPase (PMCA) that regulates Ca2+ efflux pathway. Kelch-like protein 6 (KLHL6) functions as an adaptor for Cullin-3 (CUL3), an E3 ubiquitin ligase that regulates internalisation (and possibly degradation) of CD22 thus negatively affecting the contribution of the protein to calcium homeostasis. Phosphoinositide 3-kinases (PI3Ks, p85/p100) and Phosphatidylinositol 3,4,5-trisphosphate 3-phosphatase (PTEN) control interconversion of PIP2 and phosphatidylinositol trisphosphate (PIP3) on the plasma membrane. Binding to PIP3 enhances enzymatic activity of Btk resulting in increased Btk-dependent phosphorylation of PLCγ.

Automatic matches of the figure's words to Homo sapiens gene names (unchecked): FAS, CXCL12, S1PR2, CXCR4, BTK, SYK, CD22, KLHL6, BCR, ITPKB, CD79A, CD79B, MYD88, TLR4, TLR9, BCL2, FZD3, P2RY8, PTEN
